Events in order:
1. Key event: persistent, cytotoxicity (pleura or peritoneum) [cellular level]
2. Key event: Increased, secretion of local growth factors [cellular level]
3. Key event: Increased, inflammation [cellular level]
4. Key event: Increase, Oxidative Stress [molecular level]
5. Key event: Increased, Cell Proliferation (mesothelium) [cellular level]
6. Adverse outcome: Increased, mesotheliomas [tissue level]

Causal links:
- persistent, cytotoxicity (pleura or peritoneum) -> Increased, inflammation (adjacent, evidence high)
- persistent, cytotoxicity (pleura or peritoneum) -> Increase, Oxidative Stress (adjacent, evidence high)
- Increased, secretion of local growth factors -> Increased, Cell Proliferation (mesothelium) (adjacent, evidence high)
- Increased, inflammation -> Increased, secretion of local growth factors (non-adjacent, evidence moderate)
- Increase, Oxidative Stress -> Increased, secretion of local growth factors (non-adjacent, evidence moderate)
- Increased, Cell Proliferation (mesothelium) -> Increased, mesotheliomas (non-adjacent, evidence high)

Taxa (evidence): rat (high)

Name: Chronic cytotoxicity of the serous membrane leading to pleural/peritoneal mesotheliomas in the rat.
Adverse outcome pathway 171, AOP-Wiki. Short name: Chronic cytotoxicity of the serous membrane and mesotheliomas.

Abstract:
This putative adverse outcome pathway (AOP) outlines potential key events leading to a tumor outcome in standard carcinogenicity models. This information is based largely on modes of action described previously in cited literature sources and is intended as a resource template for AOP development and data organization. Presentation in this Wiki does not indicate EPA acceptance of a particular pathway for a given reference agent, only that the information has been proposed in some manner. In addition, this putative AOP relates to the model species indicated and does not directly address issues of human relevance.

References:
1. Bateson, T. F., Benson, R., Christensen, K. Y., Cooper, G., DeVoney, D., Gwinn, M., R., and Kopylev, L. (2014). Toxicological Review of Libby Amphibole Asbestos. In (IRIS, Ed.) Eds.) doi, pp. 685. US Environmental Protection Agency, Washington, DC.
2. Rittinghausen, S., Hackbarth, A., Creutzenberg, O., Ernst, H., Heinrich, U., Leonhardt, A., and Schaudien, D. (2014). The carcinogenic effect of various multi-walled carbon nanotubes (MWCNTs) after intraperitoneal injection in rats. Particle and fibre toxicology 11, 59, 10.1186/s12989-014-0059-z.
3. Suzui, M., Futakuchi, M., Fukamachi, K., Numano, T., Abdelgied, M., Takahashi, S., Ohnishi, M., Omori, T., Tsuruoka, S., Hirose, A., Kanno, J., Sakamoto, Y., Alexander, D. B., Alexander, W. T., Jiegou, X., and Tsuda, H. (2016). Multiwalled carbon nanotubes intratracheally instilled into the rat lung induce development of pleural malignant mesothelioma and lung tumors. Cancer science doi: 10.1111/cas.12954, 10.1111/cas.12954.